# KIR3DS1
Organism: Homo sapiens
Protein name: Killer cell immunoglobulin-like receptor 3DS1

Receptors in cell-cell communication lists:
1. HLA-F (HLA class I histocompatibility antigen, alpha chain F): listed by connectomeDB2020; most lists have ligand and receptor the other way round; plasma membrane ligand; PMID 27455421